A KEGG ortholog group

## Reactions catalysed
- Succinyl-CoA + L-Arginine <=> CoA + N2-Succinyl-L-arginine (R00832)

## Pathways
- Arginine and proline metabolism (map00330)
- Metabolic pathways (map01100)

## Modules
- Arginine succinyltransferase pathway, arginine => glutamate (M00879)

## Functional classification
- Enzymes > 2. Transferases > 2.3  Acyltransferases > 2.3.1  Transferring groups other than aminoacyl groups > 2.3.1.109  this ortholog

Name of this ortholog: arginine N-succinyltransferase
KEGG ortholog K00673
Symbol: astA
EC: 2.3.1.109

## Genes in model organisms
- Escherichia coli K-12 MG1655: astA
- Pseudomonas aeruginosa PAO1: aruF, aruG

## Cross-references
- COG: COG3138
- GO: 0008791

## References
- Itoh Y. Cloning and characterization of the aru genes encoding enzymes of the catabolic arginine succinyltransferase pathway in Pseudomonas aeruginosa. J Bacteriol 179:7280-90 (1997) PMID:9393691
